Lysophosphatidic acid receptor 6 (gene LPAR6, UniProt P43657, HMDBP07316, locus 13q14); also called LPA receptor 6, LPA-6, Oleoyl-L-alpha-lysophosphatidic acid receptor, P2Y purinoceptor 5, P2Y5, Purinergic receptor 5, RB intron encoded G-protein coupled receptor

Organism: Homo sapiens
Location: Cell membrane; Multi-pass membrane protein
General function: Involved in G-protein coupled receptor protein signaling pathway
Specific function: Binds to oleoyl-L-alpha-lysophosphatidic acid (LPA). Intracellular cAMP is involved in the receptor activation. Important for the maintenance of hair growth and texture
Domains: 7tm_1 (PF00001)

Associated metabolites:
LysoPA(0:0/16:0); LysoPA(0:0/18:0); LysoPA(0:0/18:1(9Z)); LysoPA(0:0/18:2(9Z,12Z)); LysoPA(16:0/0:0); LysoPA(18:0/0:0); LysoPA(18:1(9Z)/0:0); LysoPA(18:2(9Z,12Z)/0:0); Cyclic AMP; LysoPA(O-18:0/0:0); LysoPA(P-16:0/0:0)

Pathways:
Lysophosphatidic Acid LPA6 Signalling (SMP63759)

Gene Ontology:
Component: integral to membrane; intrinsic to membrane; membrane part; cell part
Function: nucleotide receptor activity, g-protein coupled; purinergic nucleotide receptor activity, g-protein coupled; signal transducer activity; g-protein coupled receptor activity; molecular transducer activity; transmembrane receptor activity; receptor activity
Process: g-protein coupled receptor protein signaling pathway; cell surface receptor linked signaling pathway; signaling pathway; signaling

References:
PMID 14702039, PMID 15489334, PMID 17974005, PMID 15057823, PMID 7902321, PMID 8889552, PMID 11004484, PMID 18297070, PMID 18297072